Spatiotemporal Immunomodulation Using Biomimetic Scaffold Promotes Endochondral Ossification‐Mediated Bone Healing
Spatiotemporal Immunomodulation Using Biomimetic Scaffold Promotes Endochondral Ossification‐Mediated Bone Healing. Yutong Liu, et al. Adv Sci (Weinh). 2021 Jun;8(11):2100143. PMC8188258, S1

B6D/M‐recapitulated endochondral ossification process. Dex promoted EO mainly including three well‐acknowledged phases: inflammation, cartilage formation, and ossification. Specifically, 1) the initial inflammation phase. With a burst release of adequate dosage of Dex, a transition of the ratio of M2/M1 macrophages from <1 to 1 occurred on B6D/M at 4 days, right before the initiation of cartilage formation. 2) Cartilage formation (4–7 days). B6D/M facilitated ECM‐cell reaction, and activated the Hif‐3α signaling pathway and downstream SOX9 in MSCs, leading to rapid cartilage formation. 3) In the late stage, owing to great implant integration as a result of early‐stage proper immune microenvironment, B6D/M boosted BMP‐based endochondral ossification phase, including hypertrophy of chondrocytes, angiogenesis, and osteogenesis.
